Causal activity model. Organism: Danio rerio.

1. activity of dhrs12la [PMID 31702067]
   is causally upstream of or within, positive effect (+) positive regulation of oligodendrocyte differentiation [PMID 31702067]

Gene products: dhrs12la

Model: ZDB-PUB-191110-8